Type: synthetic organic

Targets:
1. CYP2A6 [CYP2A6] (inhibitor, inhibition, non-selective; pKi 6.2; human; PMID 17125252)
2. CYP2E1 [CYP2E1] (inhibitor, inhibition, non-selective; pKi 7.4; human; PMID 17125252)

Ligand: compound 23 [PMID: 17125252]